Organism: Homo sapiens

Steps (the source gives no order):

Step 1: Arachidonate is hydroxylated to 19-HETE by CYP(2)
Inputs: NADPH + O2 + H+ + AA
Outputs: NADP+ + H2O + 19-HETE
Location: endoplasmic reticulum lumen
Catalyst: CYP(2) [endoplasmic reticulum membrane], monooxygenase activity
Several cytochrome P450s (CYPs) convert arachidonate to 19-hydroxyeicosatetraenoic acid (19-HETE). The CYPs and their references are as follows: CYP2C8 (Bylund et al. 1998); CYP2C9 (Bylund et al. 1998); CYP2C19 (Bylund et al. 1998); CYP4A11 (Gainer et al. 2005); CYP2U1 (Chuang et al. 2004); CYP1A1, CYP1A2, CYP1B1 (Choudhary et al. 2004).
Where:
  AA = arachidonate
  CYP(2) = any of CYP1A1, CYP1A2, CYP1B1, CYP4A11, CYP2U1, CYP2C8, CYP2C9, CYP2C19
References, PMID: 9435160, 15611369, 14660610, 15258110
Follows, from another pathway: PLA2G4A (cPLA2) hydrolyzes phosphatidylcholine

Step 2: Arachidonate is hydroxylated to 20-HETE by CYP(3)
Inputs: NADPH + O2 + H+ + AA
Outputs: NADP+ + 20-HETE + H2O
Location: endoplasmic reticulum lumen
Catalyst: CYP(3) [endoplasmic reticulum membrane], monooxygenase activity
Several cytochrome P450s (CYPs) convert arachidonate to 20-hydroxyeicosatetraenoic acid (20-HETE). The CYPs and their references are as follows: CYP4A11 (Gainer et al. 2005, Powell 1998); CYP4F2 (Powell et al. 1998, Kikuta et al. 2002); CYP2U1 (Chuang et al. 2004); CYP1A1, CYP1A2, CYP1B1 (Choudhary et al. 2004).
Where:
  CYP(3) = any of CYP1A1, CYP1A2, CYP1B1, CYP4A11, CYP2U1, CYP4F2
References, PMID: 9618440, 12432928, 15611369, 14660610, 15258110
Follows, from another pathway: PLA2G4A (cPLA2) hydrolyzes phosphatidylcholine

Step 3: Arachidonate is hydroxylated to 17-HETE by CYP(1)
Inputs: NADPH + O2 + H+ + AA
Outputs: NADP+ + H2O + 17-HETE
Location: endoplasmic reticulum lumen
Catalyst: CYP(1) [endoplasmic reticulum membrane], monooxygenase activity
Cytochrome P450s 1A1 (CYP1A1), 1A2 (CYP1A2), and 1B1 (CYP1B1) convert arachidonate to 17-hydroxyeicosatetraenoate (17-HETE) (Choudhary et al. 2004).
Where:
  CYP(1) = any of CYP1A1, CYP1A2, CYP1B1
References, PMID: 15258110
Follows, from another pathway: PLA2G4A (cPLA2) hydrolyzes phosphatidylcholine

Step 4: Arachidonate is hydroxylated to 18-HETE by CYP(1)
Inputs: NADPH + O2 + H+ + AA
Outputs: NADP+ + H2O + 18-HETE
Location: endoplasmic reticulum lumen
Catalyst: CYP(1) [endoplasmic reticulum membrane], monooxygenase activity
Cytochrome P450s 1A1 (CYP1A1), 1A2 (CYP1A2), and 1B1 (CYP1B1) convert arachidonate to 18-hydroxyeicosatetraenoate (18-HETE) (Choudhary et al. 2004).
References, PMID: 15258110
Follows, from another pathway: PLA2G4A (cPLA2) hydrolyzes phosphatidylcholine

Step 5: Arachidonate is hydroxylated to 16-HETE by CYP(1)
Inputs: NADPH + O2 + H+ + AA
Outputs: NADP+ + H2O + 16-HETE
Location: endoplasmic reticulum lumen
Catalyst: CYP(1) [endoplasmic reticulum membrane], monooxygenase activity
Cytochrome P450s 1A1 (CYP1A1), 1A2 (CYP1A2), and 1B1 (CYP1B1) convert arachidonate to 16-hydroxyeicosatetraenoate (16-HETE) (Choudhary et al. 2004).
References, PMID: 15258110
Follows, from another pathway: PLA2G4A (cPLA2) hydrolyzes phosphatidylcholine

Participating genes (9): CYP1A1, CYP1A2, CYP1B1, CYP2C19, CYP2C8, CYP2C9, CYP2U1, CYP4A11, CYP4F2

Name of the pathway: Synthesis of (16-20)-hydroxyeicosatetraenoic acids (HETE)
Reactome R-HSA-2142816; GO: omega-hydroxylase P450 pathway (GO:0097267)

Parent pathway: Arachidonate metabolism

Similar to the lipoxygenases, cytochrome P450 (CYP) enzymes catalyse the hydroxylation and epoxygenation of arachidonate. However, whereas lipoxygenases use an active non-heme iron to abstract hydrogen directly from arachidonate, CYPs contain a heme-iron active site that oxidizes its substrate by a different mechanism. They hydroxylate arachidonate between C-5 and C-15 to produce lipoxygenase-like hydroxyeicosatetraenoates (HETEs) and add a hydroxyl moiety to the sp3-hybridized omega-carbons to form a unique class of HETEs. The transfer of oxygen to the unstable arachidonate intermediate terminates the reaction by forming HETE or epoxy-eicosatrienoate (EETs), respectively (Capdevila et al. 2000, Buczynski et al. 2009, Vance & Vance 2008).
References, PMID: 10681399, 19244215